Organism: Aspergillus clavatus (strain ATCC 1007 / CBS 513.65 / DSM 816 / NCTC 3887 / NRRL 1 / QM 1276 / 107)

Member: Cytoplasmic tRNA 2-thiolation protein 2, gene ncs2, UniProt A1CBI6
  Location: Cytoplasm
  Function: Plays a central role in 2-thiolation of mcm(5)S(2)U at tRNA wobble positions of tRNA(Lys), tRNA(Glu) and tRNA(Gln). May act by forming a heterodimer with ncs6 that ligates sulfur from thiocarboxylated urm1 onto the uridine of tRNAs at wobble position. Prior mcm(5) tRNA modification by the elongator complex is required for 2-thiolation. May also be involved in protein urmylation.
  Evidence for the pathway: by sequence model
Member: Adenylyltransferase and sulfurtransferase uba4, gene uba4, UniProt A1CAZ7, EC 2.7.7.80, 2.8.1.11
  [molybdopterin-synthase sulfur-carrier protein]-C-terminal Gly-Gly + ATP + H(+) = [molybdopterin-synthase sulfur-carrier protein]-C-terminal Gly-Gly-AMP + diphosphate [RHEA:43616]
  [molybdopterin-synthase sulfur-carrier protein]-C-terminal Gly-Gly-AMP + S-sulfanyl-L-cysteinyl-[cysteine desulfurase] + AH2 = [molybdopterin-synthase sulfur-carrier protein]-C-terminal-Gly-aminoethanethioate + L-cysteinyl-[cysteine desulfurase] + A + AMP + 2 H(+) [RHEA:48612]
  Cofactors: Zn(2+)
  Location: Cytoplasm, cytosol
  Function: Plays a central role in 2-thiolation of mcm(5)S(2)U at tRNA wobble positions of cytosolic tRNA(Lys), tRNA(Glu) and tRNA(Gln). Also essential during biosynthesis of the molybdenum cofactor. Acts by mediating the C-terminal thiocarboxylation of sulfur carriers urm1 and mocs2a. Its N-terminus first activates urm1 and mocs2a as acyl-adenylates (-COAMP), then the persulfide sulfur on the catalytic cysteine is transferred to urm1 and mocs2a to form thiocarboxylation (-COSH) of their C-terminus. The reaction probably involves hydrogen sulfide that is generated from the persulfide intermediate and that acts as a nucleophile towards urm1 and mocs2a. Subsequently, a transient disulfide bond is formed. Does not use thiosulfate as sulfur donor; nfs1 probably acting as a sulfur donor for thiocarboxylation reactions (By similarity).
  Evidence for the pathway: by sequence model

Pathway: 5-methoxycarbonylmethyl-2-thiouridine-tRNA biosynthesis (trna modification) in Aspergillus clavatus (strain ATCC 1007 / CBS 513.65 / DSM 816 / NCTC 3887 / NRRL 1 / QM 1276 / 107).
